Pathway figure: Functional expression and in vitro evolution of GPCR in yeast
Paper: Structural and functional evolution of the P2Y12-like receptor group. Torsten Schöneberg, et al. Purinergic Signal. 2007 Sep;3(4):255-268. PMC2072910, F5

Caption: Functional expression and in vitro evolution of GPCR in yeast. Genetically modified yeast cells are transformed with a mammalian GPCR. Following agonist activation and constitutive receptor activity, the receptor couples to a chimeric G protein [backbone yeast G protein Gpa1 in which the C-terminal five amino acids were replaced by the respective mammalian G protein sequence (e.g., from the Gi protein)]. Activation of the chimeric G protein enables yeast cells to grow on histidine-free medium by utilizing parts of the yeast mating pathway []. Gpa yeast ortholog of the mammalian G protein alpha subunit, Ste4 yeast ortholog of the mammalian G protein beta subunit, Ste18 yeast ortholog of the mammalian G protein gamma subunit, Ste12 transcription factor that is activated by a MAP kinase signaling cascade, Far1 cell cycle regulator that directly inhibits the yeast cyclin-dependent kinase Cdc28-Cln
